Citrate metabolism in L
Citrate Uptake in Exchange with Intermediates in the Citrate Metabolic Pathway in Lactococcus lactis IL1403 . Agata M. Pudlik, et al. J Bacteriol. 2011 Feb;193(3):706-714. PMC3021216, F8

Citrate metabolism in L. lactis IL1403(pFL3). (A) Pathway for the conversion of citrate to acetoin and to acetate. Enzymes: CL, citrate lyase; OAD, oxaloacetate decarboxylase; ALS, α-acetolactate synthase; ALD, α-acetolactate decarboxylase; POX, pyruvate oxidase; PDH, pyruvate dehydrogenase complex; PTA, phosphotransacetylase; ACP, acylphosphate phosphohydrolase. The stoichiometry of the reactions was not taken into account. (B) Exchange of divalent citrate (cit2−) and citrate metabolic products (pyruvate [pyr−], α-acetolactate [α-al−], and acetate [ace−]) catalyzed by CitP.
